Curated chemical-gene interactions, Comparative Toxicogenomics Database
Organism: Rattus norvegicus

Interactions in context:
- the compound inhibits the reaction [IL1B protein results in increased expression of MMP13 protein] (PMID 30119032)
- the compound inhibits the reaction [IL1B protein results in increased expression of MMP3 protein] (PMID 30119032)
- the compound inhibits the reaction [IL1B protein results in increased expression of MMP9 protein] (PMID 30119032)
- the compound inhibits the reaction [IL1B protein results in increased expression of PTGS2 protein] (PMID 30119032)
- the compound inhibits the reaction [IL1B protein results in increased phosphorylation of MAPK1 protein] (PMID 30119032)
- the compound inhibits the reaction [IL1B protein results in increased phosphorylation of MAPK3 protein] (PMID 30119032)
- the compound inhibits the reaction [IL1B protein results in increased phosphorylation of MAPK8 protein] (PMID 30119032)

Compound: polygalacic acid (MeSH C067722)
